Chlorophyll biosynthesis (light-independent) in Synechococcus sp. (strain WH7803)

Class: Porphyrin-containing compound metabolism

Member: Magnesium-protoporphyrin IX monomethyl ester [oxidative] cyclase, gene acsF (SynWH7803_1102), UniProt A5GKR3, EC 1.14.13.81
  Mg-protoporphyrin IX 13-monomethyl ester + 3 NADPH + 3 O2 + 2 H(+) = 3,8-divinyl protochlorophyllide a + 3 NADP(+) + 5 H2O [RHEA:33235]
  Cofactors: Fe cation
  Function: Catalyzes the formation of the isocyclic ring in chlorophyll biosynthesis. Mediates the cyclase reaction, which results in the formation of divinylprotochlorophyllide (Pchlide) characteristic of all chlorophylls from magnesium-protoporphyrin IX 13-monomethyl ester (MgPMME).
  Evidence for the pathway: by sequence model
Member: Light-independent protochlorophyllide reductase subunit B, gene chlB (SynWH7803_0671), UniProt A5GJI2, EC 1.3.7.7
  chlorophyllide a + oxidized 2[4Fe-4S]-[ferredoxin] + 2 ADP + 2 phosphate = protochlorophyllide a + reduced 2[4Fe-4S]-[ferredoxin] + 2 ATP + 2 H2O [RHEA:28202]
  Cofactors: [4Fe-4S] cluster
  Function: Component of the dark-operative protochlorophyllide reductase (DPOR) that uses Mg-ATP and reduced ferredoxin to reduce ring D of protochlorophyllide (Pchlide) to form chlorophyllide a (Chlide). This reaction is light-independent. The NB-protein (ChlN-ChlB) is the catalytic component of the complex.
  Evidence for the pathway: by sequence model
Member: Light-independent protochlorophyllide reductase iron-sulfur ATP-binding protein, gene chlL (SynWH7803_0670), UniProt A5GJI1, EC 1.3.7.7
  chlorophyllide a + oxidized 2[4Fe-4S]-[ferredoxin] + 2 ADP + 2 phosphate = protochlorophyllide a + reduced 2[4Fe-4S]-[ferredoxin] + 2 ATP + 2 H2O [RHEA:28202]
  Cofactors: [4Fe-4S] cluster
  Evidence for the pathway: by sequence model
Member: Light-independent protochlorophyllide reductase subunit N, gene chlN (SynWH7803_0672), UniProt A5GJI3, EC 1.3.7.7
  chlorophyllide a + oxidized 2[4Fe-4S]-[ferredoxin] + 2 ADP + 2 phosphate = protochlorophyllide a + reduced 2[4Fe-4S]-[ferredoxin] + 2 ATP + 2 H2O [RHEA:28202]
  Cofactors: [4Fe-4S] cluster
  Function: Component of the dark-operative protochlorophyllide reductase (DPOR) that uses Mg-ATP and reduced ferredoxin to reduce ring D of protochlorophyllide (Pchlide) to form chlorophyllide a (Chlide). This reaction is light-independent. The NB-protein (ChlN-ChlB) is the catalytic component of the complex.
  Evidence for the pathway: by sequence model
